PRDM5: innate immunity interactions
Curated in InnateDB. Organism: Homo sapiens.

- PRDM5 interacts with GFI1 (physical association). two hybrid, PMID 19506020; affinity chromatography technology, PMID 17636019